Ligand: α-conotoxin TxIA
Type: peptide

Targets:
- nicotinic acetylcholine receptor α3 subunit [CHRNA3] (antagonist, selective; human; α3β2)
- nicotinic acetylcholine receptor α5 subunit [CHRNA5] (antagonist, selective; human)